Pyridoxal 5'-phosphate biosynthesis in Streptococcus pneumoniae (strain CGSP14)

Class: Cofactor biosynthesis

Member: Pyridoxal 5'-phosphate synthase subunit PdxT, gene pdxT (SPCG_1456), UniProt B2IQT4, EC 4.3.3.6, 3.5.1.2
  aldehydo-D-ribose 5-phosphate + D-glyceraldehyde 3-phosphate + L-glutamine = pyridoxal 5'-phosphate + L-glutamate + phosphate + 3 H2O + H(+) [RHEA:31507]
  L-glutamine + H2O = L-glutamate + NH4(+) [RHEA:15889]
  Function: Catalyzes the hydrolysis of glutamine to glutamate and ammonia as part of the biosynthesis of pyridoxal 5'-phosphate. The resulting ammonia molecule is channeled to the active site of PdxS.
  Evidence for the pathway: by sequence model
